EGFR protein signaling pathway
Therapeutic innovations in triple negative breast cancer: integrating molecular targeting and monoclonal antibody strategies. Prince Ahad Mir, et al. Front Oncol. 2025;15(NA). PMC12504885, F6

EGFR protein signaling pathway. EGFR is closely related to tumor cell proliferation, angiogenesis, tumor invasion, metastasis and inhibition of apoptosis (108)

Text mining of the figure suggests these Homo sapiens genes: EGF, STAT3, MTOR
